BMERB1 (Homo sapiens): relations recorded in Comparative Toxicogenomics Database
This database curates links between chemicals and genes. Its gene-to-gene pairs are inferred by rule, often only because both genes are linked to the same chemical, so the cited papers may not show a direct effect.

BMERB1 has its expression controlled by NOG [PMID 27188386]; TGFB1 [PMID 30165855].
BMERB1 is affected by 17beta-estradiol [PMID 17404688, 19167446, 19619570, 30165855]; 2,3,7,8-tetrachlorodibenzodioxine [PMID 19619570, 32109520]; Enterolactone [PMID 19167446]; O-methyleugenol [PMID 32234424]; Resveratrol [PMID 19167446]; aflatoxin B1 [PMID 22100608, 27153756, 32234424]; benzo[a]pyrene [PMID 22316170, 27901495]; bis(2-ethylhexyl) phthalate [PMID 31163220]; bisphenol A [PMID 31601247]; butanal [PMID 26079696]; calcitriol [PMID 16002434]; copper(II) sulfate [PMID 19549813]; coumestrol [PMID 19167446]; cyclosporin A [PMID 25562108]; dorsomorphin [PMID 27188386]; doxorubicin [PMID 29803840]; fonofos [PMID 22847954]; fulvestrant [PMID 31601247]; isotretinoin [PMID 20436886]; parathion [PMID 22847954]; progesterone [PMID 17404688]; quercetin [PMID 21632981]; silicon dioxide [PMID 25895662]; sodium arsenite [PMID 21457566, 34032870, 37682722]; sunitinib [PMID 31533062].
BMERB1 is affected by temozolomide [PMID 31758290]; terbufos [PMID 22847954]; tert-butyl hydroperoxide [PMID 15336504]; trichostatin A [PMID 24935251, 26272509, 27188386]; tris(2-butoxyethyl) phosphate [PMID 29024780]; valproic acid [PMID 25979313, 29154799].